EC 1.6.1.1: NAD(P)+ transhydrogenase (Si-specific) (BRENDA) (part 1 of 2)
Synonyms: energy-independent soluble pyridine nucleotide transhydrogenase, H+-thase, NAD transhydrogenase, NAD(P) transhydrogenase, NAD(P)(+) transhydrogenase [B-specific], NADH transhydrogenase, NADH-NADP-transhydrogenase, NADPH-NAD oxidoreductase, NADPH-NAD transhydrogenase, NADPH:NAD+ transhydrogenase, nicotinamide adenine dinucleotide (phosphate) transhydrogenase, nicotinamide nucleotide transhydrogenase, non-energy-linked transhydrogenase, pyridine nucleotide transferase, pyridine nucleotide transhydrogenase, soluble pyridine nucleotide transhydrogenase, soluble transhydrogenase, STH, transhydrogenase, transhydrogenase, nicotinamide adenine dinucleotide (phosphate), UdhA
BRENDA pathways: NAD metabolism
KEGG pathways: Nicotinate and nicotinamide metabolism
MetaCyc pathways: NAD phosphorylation and dephosphorylation; NAD phosphorylation and transhydrogenation; NAD(P)/NADPH interconversion

Protein in Azotobacter vinelandii: studied in [Voordouw 1983, Voordouw 1982, Voordouw 1980a, Voordouw 1980b, Voordouw 1979, Middleditch 1972, Van den Broek 1971a, Van den Broek 1971b, Van den Broek 1971c, Chung 1970, Rydström 1976]
Substrates and products in Azotobacter vinelandii: NAD(P)H + 2,6-dichlorophenolindophenol -> NAD(P)+ + reduced 2,6-dichlorophenolindophenol [Van den Broek 1971a]; NAD(P)H + K4Fe(CN)6 -> NAD(P)+ + K3Fe(CN)6 [Van den Broek 1971a]; NADH + thio-NAD+ -> NAD+ + thio-NADH [Van den Broek 1971a]; NADH + thio-NADP+ -> NAD+ + thio-NADPH [Van den Broek 1971a]; NADP+ + NADH -> NADPH + NAD+ (diaphorase-type reactions with NAD(P)H, K3Fe(CN)6 and 2,6-dichlorophenol indophenol) [Van den Broek 1971a]; NADPH + thio-NAD+ + H+[side 1] -> NADP+ + thio-NADH + H+[side 2] [Van den Broek 1971a]; NADPH + thio-NADP+ + H+[side 1] -> NADP+ + thio-NADPH + H+[side 2] [Van den Broek 1971a, Chung 1970]; NADP+ + NADH -> NADPH + NAD+ [Chung 1970]; NADPH + deamino-NAD+ -> NADP+ + deamino-NADH [Chung 1970, Rydström 1976]; NADP+ + NADH <=> NADPH + NAD+ [Rydström 1976]
Cofactors in Azotobacter vinelandii: FAD (reduction of FAD leads to its dissociation at enzyme concentrations of 10-100 nM and 30°C-40°C, the apoenzyme can be reactivated to 10-15% by addition of FAD) [Voordouw 1982]; FAD [Middleditch 1972]; FAD (FAD dissociates from the enzyme by heat treatment at 100°C or by treatment with 5% trichloroacetic acid at 0°C) [Van den Broek 1971a]; FAD (inactivation by heat treatment can be reversed by addition of FAD) [Rydström 1976]
Metals and ions in Azotobacter vinelandii: Ca2+ (10-20fold activation of NAD+ reduction by NADPH at alkaline pH in cell-free extracts) [Voordouw 1980b]; Mg2+ (10-20fold activation of NAD+ reduction by NADPH at alkaline pH in cell-free extracts) [Voordouw 1980b]; EDTA (slight activating at low buffer concentrations) [Van den Broek 1971a]; Ca2+ [Rydström 1976]
Activators (+) in Azotobacter vinelandii: 2'-AMP (almost no effect) [Van den Broek 1971a]; 2'-AMP (activation of reduction of NADP+ or thio-NAD+ by NADH, no effect on reduction of NAD+ or thio-NAD+ by NADPH) [Chung 1970]; 2'-AMP [Rydström 1976]
Inhibitors (-) in Azotobacter vinelandii: p-Aminophenylarsenoxide (0.1 mM, 40-60% inhibition in the absence of either phosphate or magnesium ions, reduction of NAD+ by NADPH in cell-free extracts is rapidly and completely inhibited in the presence of 20 mM phosphate) [Voordouw 1980b]; p-chloromercuribenzoate (0.044 mM, 40-50% inhibition after 30 min, activity can be restored by adding 2-mercaptoethanol) [Voordouw 1980b]; p-hydroxymercuribenzoate [Voordouw 1980b, Rydström 1976]; phosphate (10-25 mM, 60-70% inhibition of purified enzyme, complete inhibition of enzyme in cell-free extracts by 5-10 mM phosphate, NADP+ reduction by NADH is inhibited, reduction of NAD+ by NADPH is hardly affected) [Voordouw 1980b]; deoxycholate [Van den Broek 1971a]; NAD+ (competitive to thio-NAD+, uncompetitive with respect to NADPH) [Chung 1970]; NADP+ (uncompetitive to thio-NAD+) [Chung 1970]
KM in Azotobacter vinelandii: 0.0003 mM for FAD (at 25°C) [Van den Broek 1971a]; 0.0025 mM for FAD (at 0°C) [Van den Broek 1971a]; dependency on Mg2+ concentration [Van den Broek 1971c]; 0.015 mM for NADPH (cosubstrate NAD+) [Van den Broek 1971c]; 0.025 mM for NADH (cosubstrate NADP+) [Van den Broek 1971c]; 0.03 mM for thio-NADP+ (cosubstrate NADH) [Van den Broek 1971c]; 0.04 mM for thio-NAD+ (NADPH + thio-NAD+) [Van den Broek 1971c]; 0.05 mM for thio-NAD+ (cosubstrate NADH) [Van den Broek 1971c]; 0.06 mM for NADH (+ thio-NAD+) [Van den Broek 1971c]; 0.075 mM for thio-NAD+ (cosubstrate NADPH) [Van den Broek 1971c]; 0.085 mM for NADH (+ thio-NADP+) [Van den Broek 1971c]; 0.11 mM for NAD+ (cosubstrate NADPH) [Van den Broek 1971c]; 0.04 mM for thio-NAD+ (cosubstrate NADH) [Chung 1970]; 0.077 mM for NADH (+ thio-NAD+) [Chung 1970]; 0.25 mM for thio-NAD+ (cosubstrate NADPH) [Chung 1970]; 0.38 mM for NAD+ (cosubstrate NADPH) [Chung 1970]; 0.4 mM for deamino-NAD+ (cosubstrate NADPH) [Chung 1970]
Specific activity in Azotobacter vinelandii: 575 µmol/min/mg [Voordouw 1980a]; 362 µmol/min/mg [Middleditch 1972]; 220-260 µmol/min/mg [Van den Broek 1971a]; 270 µmol/min/mg [Van den Broek 1971b]; 251 µmol/min/mg [Chung 1970]; 220-362 µmol/min/mg [Rydström 1976]
Subunits in Azotobacter vinelandii: octamer (x * 52000, SDS-PAGE, immunoblot) [Voordouw 1983, Voordouw 1980a, Middleditch 1972]; octamer (x * 52000, model of quarternary structure, SDS-PAGE, immunoblot) [Voordouw 1982]; octamer (8 * 54000, four subunits are placed in a rhomb, a second tetramer is located staggered on top of the first one, deduced from amino acid analysis and electron micrography of purified enzyme) [Voordouw 1980a]; octamer (octameric in cell-free extract, polymeric in purified form) [Voordouw 1980b]; octamer (8 * 54000, SDS-PAGE) [Voordouw 1979]; octamer (x * 58000, SDS-PAGE) [Middleditch 1972]
Molecular weight in Azotobacter vinelandii: 52000 Da (x * 52000, SDS-PAGE, immunoblot) [Voordouw 1983, Voordouw 1980a, Middleditch 1972]; 52000 Da (x * 52000, model of quarternary structure, SDS-PAGE, immunoblot) [Voordouw 1982]; 54000 Da (8 * 54000, four subunits are placed in a rhomb, a second tetramer is located staggered on top of the first one, deduced from amino acid analysis and electron micrography of purified enzyme) [Voordouw 1980a]; 421000 Da (purified enzyme: exceptional stability of polymers at neutral pH) [Voordouw 1980b]; 54000 Da (8 * 54000, SDS-PAGE) [Voordouw 1979]; 421000 Da (octameric form at pH 8.5-9.0, sedimentation equilibrium) [Voordouw 1979]; 58000 Da (x * 58000, SDS-PAGE) [Middleditch 1972]; 30000000-50000000 Da (rod-like structure, light scattering) [Van den Broek 1971a]; 27000000 Da (rod-like polymers, electron micrography) [Van den Broek 1971b]
pH optimum in Azotobacter vinelandii: 7-8 [Voordouw 1980b, Rydström 1976]
pH range in Azotobacter vinelandii: 8.4-8.7 (half maximal activity in this pH range in the absence of Ca2+ or Mg2+, no activity above) [Voordouw 1980b]; 9.1-9.3 (half maximal activity in this pH range in the presence of 5 mM Ca2+ or Mg2+, no activity above) [Voordouw 1980b]
Temperature optimum in Azotobacter vinelandii: 30-35 °C [Chung 1970]
pH stability in Azotobacter vinelandii: 7 (polymeric enzyme stable) [Voordouw 1980b]
Thermal stability in Azotobacter vinelandii: 55 °C (approx. 50% activity lost after about 2 min, almost complete loss of activity after 20 min, biphasic inactivation: 70% activity lost with a first-order inactivation constant, 30% is lost much more rapidly, rate of thermal inactivation depends on concentration of NAD+, NADP+, NADH, NADPH, free FAD, Mg2+ and phosphate, independent of pH between pH 5 and pH 9, significant acceleration outside this range, addition of 1 mM FAD lowers inactivation rate about 20fold) [Voordouw 1982]; 50 °C (1 h stable, inactivation is dramatically accelerated by NADH and NADPH, partial protection by NADP+ and FMN, almost full protection by FAD) [Van den Broek 1971a]; 65 °C (15 min, complete inactivation, protection by FAD) [Van den Broek 1971a]
Stability in Azotobacter vinelandii: 50% inactivation after 10 min in 1 M guanidinium HCl [Voordouw 1982]; bovine serum albumin, 0.2%, stabilization of diluted solutions [Van den Broek 1971a]; urea, 5 min, 50% inactivation [Van den Broek 1971a]
Storage in Azotobacter vinelandii: 4°C, 0.1 M phosphate buffer, pH 7.5, 1 mM EDTA, several months, no loss of activity, storage at -20°C yields a partly insoluble enzyme [Van den Broek 1971a]
Purification in Azotobacter vinelandii: affinity chromatography [Voordouw 1980a, Voordouw 1979]
Renaturation in Azotobacter vinelandii: inactivation by 4 M guanidinium HCl, 4-6% reactivation after transfer in 100 mM Tris buffer, pH 7.5 containing 100 mM FAD [Voordouw 1982]

Protein in Escherichia coli: studied in [Ichinose 2005, Sanchez 2006, Mouri 2009, Haverkorn van Rijsewijk 2016]; sthA (P27306) (sthA (P27306): substrain MG1655, gene sth) [Cao 2011]; sthA (P27306) [Jan 2013, Zhao 2018]
Natural substrates and products in Escherichia coli: NADPH + NAD+ <=> NADP+ + NADH [Cao 2011]; NADPH + NAD+ -> NADP+ + NADH [Jan 2013, Haverkorn van Rijsewijk 2016]
Substrates and products in Escherichia coli: NADH + thio-NADP+ <=> NAD+ + thio-NADPH [Mouri 2009]; NADP+ + NADH <=> NADPH + NAD+ [Mouri 2009]; NADPH + thio-NAD+ + H+[side 1] <=> NADP+ + thio-NADH + H+[side 2] [Cao 2011]; NADPH + thio-NAD+ + H+[side 1] <=> NADP+ + thio-NADH + H+[side 2] (EcSTH has a 1.25fold preference for NADPH over thio-NAD+) [Cao 2011]
Cofactors in Escherichia coli: flavin (flavoprotein) [Cao 2011]
Metals and ions in Escherichia coli: not influenced by Na+, Rb+, K+, Li+, and Mg2+ [Cao 2011]
Activators (+) in Escherichia coli: ADP (75.5% activation at 2 mM) [Cao 2011]; ADP (175.5% activity at 2 mM ADP) [Cao 2011]; AMP (71.8% activation at 2 mM) [Cao 2011]; AMP (171.8% activity at 2 mM AMP) [Cao 2011]; ATP (53.4% activation at 2 mM) [Cao 2011]; ATP (153.4% activity at 2 mM ATP) [Cao 2011]
Inhibitors (-) in Escherichia coli: 2-mercaptoethanol [Cao 2011]; beta-mercaptoethanol (72% residual activity at 0.2% (v/v)) [Cao 2011]; Ca2+ (91.2% residual activity at 2 mM; slightly inhibitory) [Cao 2011]; Co2+ [Cao 2011]; Cu2+ (complete inhibition at 2 mM) [Cao 2011]; dithiothreitol (75.3% residual activity at 2 mM) [Cao 2011]; DMSO (slightly inhibitory) [Cao 2011]; DTT [Cao 2011]; EDTA (72.6% residual activity at 2 mM) [Cao 2011]; Mn2+ (67% residual activity at 2 mM) [Cao 2011]; no or poor inhibition of the enzyme by Na+, Rb+, K+, Li+,, and Mg2+; the enzyme is not inhibited by thio-NAD+ and DMSO [Cao 2011]; NADPH (EcSTH activity is strongly inhibited by excess NADPH, but not by thio-NAD+; the enzyme is strongly inhibited by excess NADPH) [Cao 2011]; Ni2+ (7.4% residual activity at 2 mM) [Cao 2011]; Zn2+ (10.1% residual activity at 2 mM) [Cao 2011]
KM in Escherichia coli: 0.06829 mM for NADPH (at pH 7.5 and 35°C) [Cao 2011]; 0.0683 mM for NADPH (pH 7.5, 35°C) [Cao 2011]; 0.1332 mM for thio-NAD+ (pH 7.5, 35°C) [Cao 2011]; 0.1332 mM for thio-NAD+ (at pH 7.5 and 35°C) [Cao 2011]
kcat in Escherichia coli: 167.9 s-1 for NADPH (pH 7.5, 35°C) [Cao 2011]; 167.9 s-1 for NADPH (at pH 7.5 and 35°C) [Cao 2011]; 259.5 s-1 for thio-NAD+ (pH 7.5, 35°C) [Cao 2011]; 259.5 s-1 for thio-NAD+ (at pH 7.5 and 35°C) [Cao 2011]
kcat/KM in Escherichia coli: 1940 mM-1 s-1 for thio-NAD+ (at pH 7.5 and 35°C) [Cao 2011]; 2460 mM-1 s-1 for NADPH (at pH 7.5 and 35°C) [Cao 2011]
Function in Escherichia coli: evolution (two pyridine nucleotide transhydrogenases: the energy-independent soluble pyridine nucleotide transhydrogenase (STH or UdhA) (EC 1.6.1.1) and the membrane-bound, energy-dependent pyridine nucleotide transhydrogenase (TH or PntAB) (EC 1.6.1.2). PntAB is widely distributed in the mitochondria and some bacteria, while STH is found only in certain Gammaproteobacteria and gram-positive bacteria) [Cao 2011]; physiological function (the soluble pyridine nucleotide transhydrogenase, STH, is an energy-independent flavoprotein that directly catalyzes hydride transfer between NAD(H) and NADP(H) to maintain homeostasis of these two redox cofactors) [Cao 2011]; physiological function (in an UdhA knock-out strain, during growth on acetate, the expression of genes involved in the respiratory chain and Gad acid resistance system is inhibited. The deletion of UdhA significantly represses the expression of genes gadA, gadB, gadC, gadE, hdeA and hdeB are involved in glutamic acid resistance and results in low survival of the bacterium at a low pH of 4.9. UdhA is essential for NADH production which is important for the adaptive growth of Escherichia coli on acetate) [Zhao 2018]
Localisation in Escherichia coli: soluble [Mouri 2009, Cao 2011, Jan 2013]; cytosol [Haverkorn van Rijsewijk 2016]
Subunits in Escherichia coli: x * 52000, SDS-PAGE [Cao 2011]; x * 51500, calculated from amino acid sequence [Cao 2011]
Molecular weight in Escherichia coli: 53000 Da (SDS-PAGE) [Mouri 2009]; 51500 Da (x * 51500, calculated from amino acid sequence) [Cao 2011]; 52000 Da (x * 52000, SDS-PAGE) [Cao 2011]
pH optimum in Escherichia coli: 7 (around pH 7.0) [Mouri 2009]; 7.5 [Cao 2011]
pH range in Escherichia coli: 7-10.5 (pH 7.0: about 55% of maximal activity, pH 10.5: about 45% of maximal activity) [Ichinose 2005]; 7-9 (more than 50% activity between pH 7.0 and 9.0) [Cao 2011]
Temperature optimum in Escherichia coli: 35 °C [Cao 2011]
Temperature range in Escherichia coli: 20-45 °C (more than 70% activity between 20 and 45°C) [Cao 2011]
Thermal stability in Escherichia coli: 4-50 °C (the enzyme retains 50% activity after 5 h at 50°C. The enzyme is stable at 4°C for 25 days and retains 65% activity at 25°C. The enzyme is rapidly inactivated at high temperatures, retaining 80%, 50% and 10% activity after incubation for 30 min at 50, 57 and 62°C, respectively) [Cao 2011]; 50 °C (purified enzyme, pH 7.5, 5h, 50% activity remaining, 80% activity remaining after 30 min) [Cao 2011]; 57 °C (purified enzyme, pH 7.5, 30 min, 50% activity remaining) [Cao 2011]; 62 °C (purified enzyme, pH 7.5, 30 min, 10% activity remaining) [Cao 2011]
Storage in Escherichia coli: 25°C, purified enzyme, 25 days, 65% activity remaining [Cao 2011]; 4°C, purified enzyme, 25 days, stable [Cao 2011]
Cloning in Escherichia coli: Escherichia coli strain is transformed with a two plasmid system, one encoding the udhA gene and the other one encoding the phb operon [Sanchez 2006]; expressed in Escherichia coli DH5alpha cells [Cao 2011]; expression of the soluble enzyme in Escherichia coli strain DH5alpha [Cao 2011]
Purification in Escherichia coli: TALON metal affinity resin column chromatography [Cao 2011]
Application in Escherichia coli: biotechnology (enzymatic NADH production system in reverse micelles using a bacterial glycerol dehydrogenase. The present system is further extended to NADPH production in reverse micelles by coupling with a bacterial soluble transhydrogenase that catalyses the conversion of NADP+ to NADPH using NADH. Glycerol dehydrogenase and soluble transhydrogenase have potential for use in redox cofactor recycling in reverse micelles, which allows the use of catalytic quantities of NAD(P)H in organic media) [Ichinose 2005]; biotechnology (Escherichia coli strain is transformed with a two plasmid system, one encoding the udhA gene and the other one encoding the phb operon. The functionality of this particular system is successfully demonstrated in PHB production experiments. Both productivity and yield of PHB can be increased when NADPH availability is increased) [Sanchez 2006]
Names used in Escherichia coli: soluble transhydrogenase [Ichinose 2005, Mouri 2009]; soluble pyridine nucleotide transhydrogenase [Sanchez 2006, Mouri 2009, Cao 2011, Zhao 2018]; UdhA [Sanchez 2006, Cao 2011, Jan 2013, Haverkorn van Rijsewijk 2016, Zhao 2018]; STH [Mouri 2009, Cao 2011]; energy-independent soluble pyridine nucleotide transhydrogenase [Cao 2011]; nicotinamide nucleotide transhydrogenase [Jan 2013]; SthA [Jan 2013, Zhao 2018]

Protein in Pseudomonas aeruginosa: studied in [Voordouw 1983, Höjeberg 1977, Widmer 1976, Wermuth 1976, Hoek 1974, Rydström 1973, Cohen 1970a, Cohen 1970b, Rydström 1976]
Natural substrates and products in Pseudomonas aeruginosa: NADH + NADP+ -> NADPH + NAD+ [Rydström 1973]
Substrates and products in Pseudomonas aeruginosa: NADH + 2'-NADP+ -> NAD+ + 2'-NADPH [Hoek 1974]; NADH + 3'-NADP+ -> NAD+ + 3'-NADPH [Hoek 1974]; NADP+ + NADH -> NADPH + NAD+ (4B-specific for NAD(P)H) [Hoek 1974]; NADP+ + NADH <=> NADPH + NAD+ (reduction of NADP+ is preferred) [Rydström 1973]; NADP+ + NADH -> NADPH + NAD+ (diaphorase-type reactions with NAD(P)H, K3Fe(CN)6 and 2,6-dichlorophenol indophenol) [Cohen 1970b]; NADPH + 3-acetylpyridine-NAD+ -> NADP+ + 3-acetylpyridine-NADH [Cohen 1970b, Rydström 1976]; NADPH + deamino-NAD+ -> NADP+ + deamino-NADH [Cohen 1970b, Rydström 1976]; NADPH + pyridine aldehyde-NAD+ -> NADP+ + pyridine aldehyde-NADH [Cohen 1970b, Rydström 1976]; NADPH + thio-NADP+ + H+[side 1] -> NADP+ + thio-NADPH + H+[side 2] [Cohen 1970b]; NADP+ + NADH <=> NADPH + NAD+ [Rydström 1976]
Cofactors in Pseudomonas aeruginosa: FAD (inactivation by heat treatment can be reversed by addition of FAD) [Rydström 1976]
Metals and ions in Pseudomonas aeruginosa: Ca2+ Ca2+-dependent allosteric conformational change, competitive inhibition of activation by Mg2+ [Höjeberg 1977]; Ca2+ [Wermuth 1976, Hoek 1974, Rydström 1973, Rydström 1976]; K+ (no full activation compared to Ca2+) [Rydström 1973]; Mg2+ (no full activation even at saturation concentrations) [Rydström 1973]; Mn2+ (compared to Ca2+ 10 times higher concetrations are required to obtain the same degree of activation) [Rydström 1973]
Activators (+) in Pseudomonas aeruginosa: 2'-AMP (0.5 mM, 26% activation of NAD+ reduction by NADPH, 12.5% activation of NADP+ reduction by NADPH, 1100% activation of NAD+ reduction by NADH, 21% activation of NADP+ reduction by NADH) [Widmer 1976]; 2'-AMP [Wermuth 1976, Hoek 1974, Rydström 1976]; 2'-AMP (partially replaceable by 0.3 mM 2',3'-cyclic AMP or coenzyme A) [Rydström 1973]; 2'-AMP (activation of NADP+ reduction by NADH is strongly Ca2+ dependent at nonsaturating concentrations of 2'-AMP) [Rydström 1973]
Inhibitors (-) in Pseudomonas aeruginosa: NADP+ (0.01 mM, 28% inhibition of NAD+ reduction with NADPH, 12.5% inhibition of NADP+ reduction with NADPH; inhibition of 2'-AMP activated reaction) [Widmer 1976]; not inhibited by palmitoyl-CoA, not affected by treatment with 0.2 mg trypsin/mg protein [Hoek 1974]; NADP+ (inhibition in absence of Ca2+; strong inhibition in the absence of Ca2+, saturation with Ca2+ completely abolishes inhibition) [Rydström 1973]; p-hydroxymercuribenzoate [Cohen 1970b, Rydström 1976]
KM in Pseudomonas aeruginosa: kinetic studies [Widmer 1976, Cohen 1970a]
kcat in Pseudomonas aeruginosa: 233-333 s-1 for NADPH [Cohen 1970b]
Specific activity in Pseudomonas aeruginosa: 220 µmol/min/mg [Wermuth 1976]; 217 µmol/min/mg [Rydström 1976]
Subunits in Pseudomonas aeruginosa: octamer (x * 52000, SDS-PAGE, immunoblot) [Voordouw 1983]; octamer (x * 54000, SDS-PAGE) [Wermuth 1976]
Molecular weight in Pseudomonas aeruginosa: 52000 Da (x * 52000, SDS-PAGE, immunoblot) [Voordouw 1983]; 54000 Da (x * 54000, SDS-PAGE) [Wermuth 1976]; 1600000 Da (sedimentation equilibrium in presence of 2'-AMP) [Wermuth 1976]; 6400000 Da (sedimentation equilibrium in presence of NADP+) [Wermuth 1976]
Thermal stability in Pseudomonas aeruginosa: 51 °C (25 min, 50% inactivation, accelerated by addition of NADPH, reactivation by FAD) [Cohen 1970b]
Stability in Pseudomonas aeruginosa: urea, 8 M, no dissociation, complete inactivation of enzyme activity in 5 M urea [Wermuth 1976]
Purification in Pseudomonas aeruginosa: affinity chromatography on immobilized 2'-AMP [Wermuth 1976]
Renaturation in Pseudomonas aeruginosa: urea inactivation: 3% reactivation after dialysis against buffer containing 0.1 mM FAD, 35% after dialysis against buffer containing 1% mercaptoethanol and 95% reactivation after dialysis against buffer containing both 0.1 mM FAD and 1% mercaptoethanol [Wermuth 1976]

Protein in Pseudomonas fluorescens: studied in [Voordouw 1983, French 1997, Rydström 1976]
Reaction and mechanism in Pseudomonas fluorescens: NADPH + NAD+ = NADP+ + NADH (mechanism) [Rydström 1976]
Substrates and products in Pseudomonas fluorescens: NADP+ + NADH -> NADPH + NAD+ [French 1997]; NADP+ + NADH <=> NADPH + NAD+ (degree of reversibility depends on source of enzyme) [Rydström 1976]; NADPH + 3-acetylpyridine-NAD+ -> NADP+ + 3-acetylpyridine-NADH [Rydström 1976]; NADPH + deamino-NAD+ -> NADP+ + deamino-NADH [Rydström 1976]; NADPH + pyridine aldehyde-NAD+ -> NADP+ + pyridine aldehyde-NADH [Rydström 1976]
Cofactors in Pseudomonas fluorescens: FAD (inactivation by heat treatment can be reversed by addition of FAD) [Rydström 1976]
Metals and ions in Pseudomonas fluorescens: Ca2+ [Rydström 1976]
Activators (+) in Pseudomonas fluorescens: 2'-AMP [Rydström 1976]; p-hydroxymercuribenzoate (activation, depending on presence of oxidized or reduced substrates) [Rydström 1976]
Inhibitors (-) in Pseudomonas fluorescens: p-hydroxymercuribenzoate (dependent on presence of oxidized or reduced substrate) [Rydström 1976]
Specific activity in Pseudomonas fluorescens: 11.5 µmol/min/mg [Rydström 1976]
Subunits in Pseudomonas fluorescens: octamer (x * 52000, SDS-PAGE, immunoblot) [Voordouw 1983]; octamer (x * 54000, SDS-PAGE) [French 1997]
Molecular weight in Pseudomonas fluorescens: 52000 Da (x * 52000, SDS-PAGE, immunoblot) [Voordouw 1983]; 54000 Da (x * 54000, SDS-PAGE) [French 1997]
pH optimum in Pseudomonas fluorescens: 7-8 [Rydström 1976]
Storage in Pseudomonas fluorescens: -20°C, 50 mM Tris-HCl, pH 7.0, 2 mM dithiothreitol, several weeks, no loss of activity, great loss of activity after several months [French 1997]
Cloning in Pseudomonas fluorescens: expression in Escherichia coli [French 1997]
Purification in Pseudomonas fluorescens: affinity chromatography, native and recombinant enzyme [French 1997]; overview [Rydström 1976]

Protein in Vibrio natriegens: formerly Pseudomonas natriegens [Collins 1977]
Substrates and products in Vibrio natriegens: NADP+ + NADH <=> NADPH + NAD+ (reduction of NADP+ is preferred) [Collins 1977]
Inhibitors (-) in Vibrio natriegens: 2'-AMP [Collins 1977]; 5'-AMP (5 mM, 92% inhibition of NADP+ reduction, complete inhibition of NAD+ reduction) [Collins 1977]; ADP (5 mM, 94% inhibition of NADP+ reduction, complete inhibition of NAD+ reduction) [Collins 1977]; arsenate (complete inhibition of activity in either direction) [Collins 1977]; ATP (5 mM, 81% inhibition of NADP+ reduction, complete inhibition of NAD+ reduction) [Collins 1977]; CTP (5 mM, 86% inhibition of NADP+ reduction) [Collins 1977]; diphosphate (5 mM, 91% inhibition of NADP+ reduction) [Collins 1977]; GTP (5 mM, 89% inhibition of NADP+ reduction) [Collins 1977]; phosphate (5 mM, complete inhibition of activity in either direction) [Collins 1977]; phosphoenolpyruvate (87% inhibition of NADP+ reduction) [Collins 1977]; pyridoxal 5'-phosphate (5 mM, 91% inhibition of NADP+ reduction) [Collins 1977]; TTP (2 mM, 71% inhibition of NADP+ reduction) [Collins 1977]
pH optimum in Vibrio natriegens: 7 (NADH formation) [Collins 1977]; 9.6 (NADPH formation) [Collins 1977]
Storage in Vibrio natriegens: -15°C, 50 mM Tris-HCl buffer, pH 7.5, no loss of activity in 12 weeks [Collins 1977]
Purification in Vibrio natriegens: partial [Collins 1977]

Protein in Azotobacter agilis / Azotobacter chroococcum: studied in [Rydström 1976]
Reaction and mechanism in Azotobacter agilis / Azotobacter chroococcum: NADPH + NAD+ = NADP+ + NADH (mechanism) [Rydström 1976]
Substrates and products in Azotobacter agilis / Azotobacter chroococcum: NADP+ + NADH <=> NADPH + NAD+ (degree of reversibility depends on source of enzyme) [Rydström 1976]
Cofactors in Azotobacter agilis / Azotobacter chroococcum: FAD (inactivation by heat treatment can be reversed by addition of FAD) [Rydström 1976]
Metals and ions in Azotobacter agilis / Azotobacter chroococcum: Ca2+ [Rydström 1976]
Activators (+) in Azotobacter agilis / Azotobacter chroococcum: 2'-AMP [Rydström 1976]
pH optimum in Azotobacter agilis / Azotobacter chroococcum: 7-8 [Rydström 1976]

Protein in Solanum tuberosum: potato tubers [Bykova 1999]
Substrates and products in Solanum tuberosum: NADP+ + NADH -> NADPH + NAD+ (4B-specific for NAD(P)H) [Bykova 1999]
Specific activity in Solanum tuberosum: 0.0131 µmol/min/mg (activity in inside-out mitochondrial particles from tuber) [Bykova 1999]
Localisation in Solanum tuberosum: mitochondrion (inside-out submitochondrial particles) [Bykova 1999]
Source tissue in Solanum tuberosum: leaf [Bykova 1999]; tuber [Bykova 1999]

Protein in Homo sapiens: studied in [Yamaguchi 2013]
Natural substrates and products in Homo sapiens: NADPH + NAD+ -> NADP+ + NADH [Yamaguchi 2013]
Variants in Homo sapiens: F215S (the mutation is associated with familial glucocorticoid deficiency) [Yamaguchi 2013]
Names used in Homo sapiens: nicotinamide nucleotide transhydrogenase [Yamaguchi 2013]; NNT [Yamaguchi 2013]

References:
[Voordouw 1983] Voordouw, G.; van der Vies, S.M.; Themmen, A.P.N. Why are two different types of pyridine nucleotide transhydrogenase found in living organisms? (1983), Eur. J. Biochem., 131, 527-533.
[Voordouw 1982] Voordouw, G.; de Haard, H.; Timmermans, J.A.M.; Veeger, C.; Zabel, P. Dissociation and assembly of pyridine nucleotide transhydrogenase from Azotobacter vinelandii (1982), Eur. J. Biochem., 127, 267-274.
[Voordouw 1980a] Voordouw, G.; van der Vies, S.M.; Eweg, J.K.; Veeger, C.; van Breemen, J.F.L.; van Bruggen, E.F.J. Pyridine nucleotide transhydrogenase from Azotobacter vinelandii. Improved purification, physical properties and subunit arrangement in purified polymers (1980), Eur. J. Biochem., 111, 347-355.
[Voordouw 1980b] Voordouw, G.; van der Vies, S.; Scholten, J.W.; Veeger, C. Pyridine nucleotide transhydrogenase from Azotobacter vinelandii. Differences in properties between the purified and the cell-free extract enzyme (1980), Eur. J. Biochem., 107, 337-344.
[Voordouw 1979] Voordouw, G.; Veeger, C.; van Breemen, J.F.L.; van Bruggen, E.F.J. Structure of pyridine nucleotide transhydrogenase from Azotobacter vinelandii (1979), Eur. J. Biochem., 98, 447-454.
[Höjeberg 1977] Höjeberg, B.; Rydström, J. Ca2+-dependent allosteric regulation of nicotinamide nucleotide transhydrogenase from Pseudomonas aeruginosa (1977), Eur. J. Biochem., 77, 235-241.
[Collins 1977] Collins, P.A.; Knowles, C.J. Transhydrogenase activity in the marine bacterium Beneckea natriegens (1977), Biochim. Biophys. Acta, 480, 77-82.
[Widmer 1976] Widmer, F.; Kaplan, N.O. Regulatory properties of the pyridine nucleotide transhydrogenase from Pseudomonas aeruginosa. Kinetic studies and fluorescence titration (1976), Biochemistry, 15, 4693-4699.
[Wermuth 1976] Wermuth, B.; Kaplan, N.O. Pyridine nucleotide transhydrogenase from Pseudomonas aeruginosa: purification by affinity chromatography and physicochemical properties (1976), Arch. Biochem. Biophys., 176, 136-143.
[Hoek 1974] Hoek, J.B.; Rydström, J.; Höjeberg, B. Comparative studies on nicotinamide nucleotide transhydrogenase from different sources (1974), Biochim. Biophys. Acta, 333, 237-245.
[Rydström 1973] Rydström, J.; Hoek, J.B.; Höjeberg, B. Ca 2+ -dependent allosteric regulation of nicotinamide nucleotide transhydrogenase from Pseudomonas aeruginosa (1973), Biochem. Biophys. Res. Commun., 52, 421-429.
[Middleditch 1972] Middleditch, L.E.; Atchison, R.W.; Chung, A.E. Pyridine nucleotide transhydrogenase from Azotobacter vinelandii. Some aspects of its structure (1972), J. Biol. Chem., 247, 6802-6809.
[Van den Broek 1971a] Van den Broek, H.W.J.; Santema, J.S.; Wassink, J.H.; Veeger, C. Pyridine-nucleotide transhydrogenase. 1. Isolation, purification and characterisation of the transhydrogenase from Azotobacter vinelandii (1971), Eur. J. Biochem., 24, 31-45.
[Van den Broek 1971b] Van den Broek, H.W.J.; van Breemen, J.F.L.; van Bruggen, E.F.J.; Veeger, C. Pyridine-nucleotide transhydrogenase. 2. Electron-microscopic studies on the transhydrogenase from Azotobacter vinelandii (1971), Eur. J. Biochem., 24, 46-54.
[Van den Broek 1971c] Van den Broek, H.W.J.; Veeger, C. Pyridine-nucleotide transhydrogenase. 5. Kinetic studies on transhydrogenase from Azotobacter vinelandii (1971), Eur. J. Biochem., 24, 72-82.
[Cohen 1970a] Cohen, P.T.; Kaplan, N.O. Kinetic characteristics of the pyridine nucleotide transhydrogenase from Pseudomonas aeruginosa (1970), J. Biol. Chem., 245, 4666-4672.
[Cohen 1970b] Cohen, P.T.; Kaplan, N.O. Purification and properties of the pyridine nucleotide transhydrogenase from Pseudomonas aeruginosa (1970), J. Biol. Chem., 245, 2825-2836.
[Chung 1970] Chung, A.E. Pyridine nucleotide transhydrogenase from Azotobacter vinelandii (1970), J. Bacteriol., 102, 438-447.
[French 1997] French, C.E.; Boonstra, B.; Bufton, K.A.; Bruce, N.C. Cloning, sequence, and properties of the soluble pyridine nucleotide transhydrogenase of Pseudomonas fluorescens (1997), J. Bacteriol., 179, 2761-2765.
[Bykova 1999] Bykova, N.V.; Rasmusson, A.G.; Igamberdiev, A.U.; Gardestrom, P.; Moller, I.M. Two separate transhydrogenase activities are present in plant mitochondria (1999), Biochem. Biophys. Res. Commun., 265, 106-111.
[Rydström 1976] Rydström, J.; Hoek, J.B.; Ernster, L. Nicotinamide nucleotide transhydrogenases (1976), The Enzymes, 3rd Ed. (Boyer, P. D. , ed. ), 13, 51-88.
[Ichinose 2005] Ichinose, H.; Kamiya, N.; Goto, M. Enzymatic redox cofactor regeneration in organic media: functionalization and application of glycerol dehydrogenase and soluble transhydrogenase in reverse micelles (2005), Biotechnol. Prog., 21, 1192-1197.
[Sanchez 2006] Sanchez, A.M.; Andrews, J.; Hussein, I.; Bennett, G.N.; San, K.Y. Effect of overexpression of a soluble pyridine nucleotide transhydrogenase (UdhA) on the production of poly(3-hydroxybutyrate) in Escherichia coli (2006), Biotechnol. Prog., 22, 420-425.
[Mouri 2009] Mouri, T.; Shimizu, T.; Kamiya, N.; Goto, M.; Ichinose, H. Design of a cytochrome P450BM3 reaction system linked by two-step cofactor regeneration catalyzed by a soluble transhydrogenase and glycerol dehydrogenase (2009), Biotechnol. Prog., 25, 1372-1378.
[Cao 2011] Cao, Z.; Song, P.; Xu, Q.; Su, R.; Zhu, G. Overexpression and biochemical characterization of soluble pyridine nucleotide transhydrogenase from Escherichia coli (2011), FEMS Microbiol. Lett., 320, 9-14.
[Jan 2013] Jan, J.; Martinez, I.; Wang, Y.; Bennett, G.; San, K. Metabolic engineering and transhydrogenase effects on NADPH availability in Escherichia coli (2013), Biotechnol. Prog., 29, 1124-1130 .
[Yamaguchi 2013] Yamaguchi, R.; Kato, F.; Hasegawa, T.; Katsumata, N.; Fukami, M.; Matsui, T.; Nagasaki, K.; Ogata, T. A novel homozygous mutation of the nicotinamide nucleotide transhydrogenase gene in a Japanese patient with familial glucocorticoid deficiency (2013), Endocr. J., 60, 855-859 .
[Haverkorn van Rijsewijk 2016] Haverkorn van Rijsewijk, B.R.; Kochanowski, K.; Heinemann, M.; Sauer, U. Distinct transcriptional regulation of the two Escherichia coli transhydrogenases PntAB and UdhA (2016), Microbiology, 162, 1672-1679 .
[Zhao 2018] Zhao, H.; Zhou, F.; Xing, Q.; Cao, Z.; Liu, J.; Zhu, G. The soluble transhydrogenase UdhA affecting the glutamate-dependent acid resistance system of Escherichia coli under acetate stress (2018), Biol. Open, 7, bio031856 .